MNXR170870: reaction in the MetaNetX namespace

Reaction: L-arginyl-[protein] + methylglyoxal = N(omega)-(1-hydroxy-2-oxopropyl)-L-arginyl-[protein]
Not balanced or not checked.
Compounds:
- L-arginyl-[protein] (MNXM1090164; rheaG:10532)
- methylglyoxal (MNXM310; chebi:17158), C3H4O2, charge 0, SMILES CC(=O)C=O
- N(omega)-(1-hydroxy-2-oxopropyl)-L-arginyl-[protein] (MNXM1090469; rheaG:12428)

The same reaction in each source database:
- Rhea 57176: L-arginyl-[protein] + methylglyoxal = N(omega)-(1-hydroxy-2-oxopropyl)-L-arginyl-[protein]
